Organism: Homo sapiens
Source: HGNC, mainclass

Members (4):
1. PHACTR1, PHACTR2, PHACTR3, PHACTR4

Category: Phosphatase and actin regulators